Text mining of the figure suggests these Homo sapiens genes: WNT8A, WNT2, WNT3, WNT5A, WNT7A, WNT7B, WNT8B, WNT6, WNT11, CD244, WNT2B, WNT10B, WNT1, WNT4, WNT5B, WNT9A, WNT9B, WNT3A, WNT10A, TNFRSF11B, WNT16

Caption: In the presence of Wnt ligands derived from the nail epithelium, osteoblasts that form the bone and precursors of osteoclasts that break down the bone both display Wnt pathway activation. Wnt activation in osteoblasts results in osteoprotegerin (Opg) expression, which is known to inhibit osteoclast activation and differentiation. Wnt activation in osteoclast precursors, on the other hand, inhibits their differentiation into mature osteoclasts, together ensuring the bone maintenance.
Paper: Epithelium-derived Wnt ligands are essential for maintenance of underlying digit bone. Makoto Takeo, et al. J Invest Dermatol. ;136(7):1355-1363. PMC5918687, F5
Pathway figure: Epithelium-derived Wnt ligands are essential for maintenance of underlying digit bone
